Organism: Saccharomyces cerevisiae S288C
Source: YeastCyc 27.5

Reaction steps:
1. L-glutamate + pyruvate <=> 2-oxoglutarate + L-alanine (EC 2.6.1.2)
   enzyme: alanine aminotransferase, encoded by ALT1 (YLR089C); evidence: experimental, PMID 19396236
   enzyme: transaminase, encoded by ALT2 (YDR111C)

Genes (2): ALT1, ALT2

Pathway name: L-alanine biosynthesis II

Identifier: ALANINE-SYN2-PWY
Pathway class: L-alanine Biosynthesis
Evidence: computational, experimental
References: PMID 19396236

Summary:
Alanine is an essential component of protein (as L-alpha-alanine). 

alt1 null mutations demonstrated that under respiratory conditions, the alanine aminotransferase encoded by ALT1 plays a central role in arginine biosynthesis and degradation in Saccharomyces cerevisiae [PMID 19396236]. Under fermentative conditions, Saccharomyces cerevisiae appears to synthesize alanine by an alternative pathway that is independent of Alt1p, but it degrades alanine by the same Alt1p-dependent pathway as used during respiration [PMID 19396236].
